slc9a3.2 (ZFIN:ZDB-GENE-060503-640)
GO-CAM causal activity model. Organism: Danio rerio.

Annotated activities:
- slc9a3.2 acts causally upstream of or within sodium ion import across plasma membrane [direct assay: PMID 24401990]
- slc9a3.2 acts causally upstream of or within ammonium transmembrane transport [direct assay, mutant phenotype: PMID 21832207, PMID 24401990]
- slc9a3.2 acts causally upstream of or within sodium ion transport [mutant phenotype: PMID 21832207]
- slc9a3.2 acts causally upstream of or within sodium ion homeostasis [mutant phenotype: PMID 23924428]
- slc9a3.2 has sodium:proton antiporter activity [direct assay: PMID 24401990]
Other statements:
- slc9a3.2 (located in apical plasma membrane) [direct assay: PMID 23565095]